ACTN1: pathway-derived functional interactions
Reactome functional interaction network. Organism: Homo sapiens.

- ACTN1 acts on [activation, same reaction] RHOA.
- ACTN1 acts on [activation] CRKL, LPP, PIK3CA, PIK3R1.
- ACTN1 is acted on by [activation, catalysis, same complex, shared input] PTK2.
- ACTN1 is acted on by [activation] CDH1, CTNNA1, CTNNB1, CTNND1, FYN, RAC1, SRC, YES1.
- ACTN1 is acted on by [catalysis, same complex, shared input] PTK2B.
- ACTN1 is functionally linked, without direction, to [predicted, same complex, shared input] SPTAN1.
- ACTN1 is functionally linked, without direction, to [predicted, same complex] BCAR1.
- ACTN1 is functionally linked, without direction, to [same complex, same reaction, shared input] JAK2.
- ACTN1 is functionally linked, without direction, to [same complex, shared input] ACTA1, ACTB, ACTBL2, ACTG1, CAPN1, COL10A1, COL11A1, COL11A2, COL12A1, COL13A1, COL14A1, COL15A1, COL16A1, COL17A1, COL1A1, COL1A2, COL20A1, COL27A1, COL2A1, COL3A1, COL4A1, COL4A2, COL4A3, COL4A4, COL4A5, COL4A6, COL5A1, COL5A2, COL5A3, COL6A1, COL6A2, COL6A3, COL8A1, COL8A2, COL9A1, COL9A2, COL9A3, DMBT1, FLNA, FLNB, FN1, HEL-S-105, ILK, ITGA1, ITGA10, ITGA11, ITGA2, ITGA2B, ITGA3, ITGA4, ITGA5, ITGA6, ITGA7, ITGA8, ITGA9, ITGAD, ITGAE, ITGAL, ITGAM, ITGAV, ITGAX, ITGB1, ITGB2, ITGB4, ITGB5, ITGB6, ITGB7, ITGB8, ITGBL1, KIRREL1, LAMA1, LAMA2, LAMA3, LAMA4, LAMA5, LAMB1, LAMB2, LAMB3, LAMB4, LAMC1, LAMC2, LAMC3, LIMS1, NPHS1, NTN4, PARVB, SDC4, VCL.
- ACTN1 is functionally linked, without direction, to [same complex] CSK, DKFZP666O0110.
- ACTN1 is functionally linked, without direction, to [shared input] NOLC1, PARVA.